A lipid-related gene of Danio rerio (LIPID MAPS Proteome Database).

Similarity: Belongs to the calycin superfamily. Lipocalin family.
GO function: small molecule binding (IEA); transporter activity (IEA)
GO process: lipid metabolic process (IEA)
GO component: extracellular region (IEA)
Domains: Calycin; Calycin-like; Lipocalin; Lipocalin family conserved site; Lipocalin/cytosolic fatty-acid binding domain; Prostaglandin D synthase

Name of this entry: ptgdsa, prostaglandin D2 synthase a (Danio rerio).